Pathway: dUMP biosynthesis
Organism: Teredinibacter turnerae (strain ATCC 39867 / T7901)

Class: Pyrimidine metabolism

Sub-pathway: dUMP from dCTP (dUTP route)
Step 1 of 2: dCTP deaminase, gene dcd (TERTU_2968), UniProt C5BNH5, EC 3.5.4.13
  dCTP + H2O + H(+) = dUTP + NH4(+) [RHEA:22680]
  Evidence for the pathway: by sequence model
